Receptor: Itgb5
Organism: Mus musculus
Protein name: Integrin beta-5

Ligands in cell-cell communication lists:
- Adam9 (Disintegrin and metalloproteinase domain-containing protein 9): listed by Cain 2020, CellTalkDB, ConnectomeDB2025, LIANA mouse consensus, NicheNet v1, Skelly 2018; inferred from the human pair; PMID 16373656, 11162558
- Vtn (Vitronectin): listed by Cain 2020, CellTalkDB, ConnectomeDB2025, NicheNet v1, Skelly 2018; inferred from the human pair; PMID 30937689, 1532572, 1694173, 18599809
- Ltbp1 (Latent-transforming growth factor beta-binding protein 1): listed by Cain 2020, ConnectomeDB2025, LIANA mouse consensus, Skelly 2018; inferred from the human pair; PMID 12358597
- Ltbp3 (Latent-transforming growth factor beta-binding protein 3): listed by Cain 2020, ConnectomeDB2025, LIANA mouse consensus, Skelly 2018; inferred from the human pair; PMID 12358597
- Ccn1 (CCN family member 1): listed by Cain 2020, ConnectomeDB2025, Skelly 2018; inferred from the human pair; PMID 11287419
- Col18a1 (Collagen alpha-1(XVIII) chain): listed by CellTalkDB, LIANA mouse consensus, NicheNet v1; predicted; PMID 17823253
- Edil3 (EGF-like repeat and discoidin I-like domain-containing protein 3): listed by Cain 2020, LIANA mouse consensus, Skelly 2018
- Itgb3bp (Centromere protein R): listed by Cain 2020, LIANA mouse consensus, Skelly 2018
- Mfge8 (Lactadherin): listed by CellTalkDB, ConnectomeDB2025, LIANA mouse consensus; PMID 17620600, 14697347, 24441829
- Plau (Urokinase-type plasminogen activator): listed by Cain 2020, LIANA mouse consensus, Skelly 2018
- Serpine1 (Plasminogen activator inhibitor 1): listed by Cain 2020, LIANA mouse consensus, Skelly 2018
- Sorbs1 (Sorbin and SH3 domain-containing protein 1): listed by Cain 2020, LIANA mouse consensus, Skelly 2018
- Spp1 (Osteopontin): listed by CellTalkDB, ConnectomeDB2025, NicheNet v1; inferred from the human pair; PMID 10797562, 16005200, 7592829
- Fndc5 (Fibronectin type III domain-containing protein 5): listed by ConnectomeDB2025, LIANA mouse consensus; PMID 30550785
- Ibsp (Integrin-binding sialoprotein): listed by ConnectomeDB2025, NicheNet v1; inferred from the human pair; PMID 9699501
- Tgfb1 (Transforming growth factor beta-1 proprotein): listed by LIANA mouse consensus, NicheNet v1; predicted
- Tgfb3 (Transforming growth factor beta-3 proprotein): listed by LIANA mouse consensus, NicheNet v1; predicted
- Angptl4 (Angiopoietin-related protein 4): listed by ConnectomeDB2025; inferred from the human pair; PMID 20952587
- Col4a2 (Collagen alpha-2(IV) chain): listed by LIANA mouse consensus
- Col4a3 (Collagen alpha-3(IV) chain): listed by ConnectomeDB2025; inferred from the human pair; PMID 14610079
- Cyr61: listed by NicheNet v1; predicted
- F2 (Prothrombin): listed by Yuzwa 2016
- Fcer2a: listed by ConnectomeDB2025; inferred from the human pair; PMID 22560905
- Fn1 (Fibronectin): listed by NicheNet v1; predicted
- Icam4 (Intercellular adhesion molecule 4): listed by ConnectomeDB2025; inferred from the human pair; PMID 11435317
- PF4V1: listed by Yuzwa 2016
- Postn (Periostin): listed by ConnectomeDB2025; inferred from the human pair; PMID 12235007
- Ppbp: listed by Yuzwa 2016
- Sgpp1 (Sphingosine-1-phosphate phosphatase 1): listed by Yuzwa 2016
- Thbs4 (Thrombospondin-4): listed by ConnectomeDB2025; inferred from the human pair; PMID 32567740
- Tln1 (Talin-1): listed by LIANA mouse consensus
- Ttr (Transthyretin): listed by Yuzwa 2016
- Vcl (Vinculin): listed by LIANA mouse consensus
- Vwf (von Willebrand factor): listed by NicheNet v1; predicted